allantoin degradation to ureidoglycolate II (ammonia producing)

Organisms with evidence: Escherichia coli str. K-12 substr. MG1655, Saccharomyces cerevisiae, Robinia pseudoacacia, Arabidopsis thaliana
Source: MetaCyc

Steps:
1. (S)-(+)-allantoin + H2O => H+ + allantoate (EC 3.5.2.5; ALLANTOINASE-RXN)
   enzyme: allantoinase, gene not recorded
   enzyme: allantoinase [Escherichia coli], encoded by allB (b0512); cofactors: Zn2+, Co2+; inhibited by L-dithiothreitol (competitive), Cu2+; located in cytosol
   enzyme: allantoinase [Saccharomyces cerevisiae], encoded by DAL1 (YIR027C)
   enzyme: allantoinase [Robinia pseudoacacia], encoded by RpALN
   enzyme: allantoinase [Arabidopsis thaliana], encoded by ALN; located in peroxisome
2. 2 H+ + allantoate + H2O => (S)-ureidoglycine + ammonium + CO2 (EC 3.5.3.9; ALLANTOATE-DEIMINASE-RXN)
   enzyme: allantoate amidohydrolase, gene not recorded; cofactors: Mn2+; activated by phenylhydrazine (allosteric); inhibited by EDTA
   enzyme: allantoate amidohydrolase, gene not recorded; cofactors: Mn2+
   enzyme: allantoate amidohydrolase [Arabidopsis thaliana], encoded by AAH (At4g20070); cofactors: Mn2+
   enzyme: allantoate amidohydrolase [Escherichia coli], encoded by allC (b0516); cofactors: Mn2+; located in cytosol
   enzyme: allantoate amidohydrolase, gene not recorded (protein allantoate amidohydrolase subunit); cofactors: Mn2+; inhibited by diethylpyrocarbonate, boric acid, urea
3. (S)-ureidoglycine + H2O => (S)-ureidoglycolate + ammonium (EC 3.5.3.26; URUR-RXN)
   enzyme: (S)-ureidoglycine aminohydrolase [Escherichia coli], encoded by allE (b0515); cofactors: Mn2+; located in cytosol
   enzyme: ureidoglycine aminohydrolase [Arabidopsis thaliana], encoded by UGLYAH (At4g17050); cofactors: Mn2+; located in endoplasmic reticulum

Genes (8): allB, DAL1, RpALN, ALN, AAH, allC, allE, UGLYAH

Identifier: PWY-5698
Pathway class: Allantoin Degradation
Part of: allantoin degradation IV (anaerobic); allantoin degradation to glyoxylate II; allantoin degradation to glyoxylate III
Expected taxonomic range: Bacteria; Eukaryota
